Functional roles, each with the reactions it catalyses.

2-dehydro-3-deoxyphosphogluconate aldolase (EC 4.1.2.14)
  4-Hydroxy-2-oxoglutarate <=> Pyruvate + Glyoxalate (rxn00328)
  2-Keto-3-deoxy-6-phosphogluconate <=> Pyruvate + Glyceraldehyde3-phosphate (rxn03884)
Fructose-bisphosphate aldolase class I (EC 4.1.2.13)
  D-fructose-1,6-bisphosphate <=> Glycerone-phosphate + Glyceraldehyde3-phosphate (rxn00786)
  Sedoheptulose 1,7-bisphosphate <=> Glycerone-phosphate + D-Erythrose4-phosphate (rxn01334)
Fructose-bisphosphate aldolase class II (EC 4.1.2.13)
  D-fructose-1,6-bisphosphate <=> Glycerone-phosphate + Glyceraldehyde3-phosphate (rxn00786)
  Sedoheptulose 1,7-bisphosphate <=> Glycerone-phosphate + D-Erythrose4-phosphate (rxn01334)
  D-fructose-1-phosphate <=> Glycerone-phosphate + D-Glyceraldehyde (rxn01870)
Fructose-bisphosphate aldolase, archaeal class I (EC 4.1.2.13)
  D-fructose-1,6-bisphosphate <=> Glycerone-phosphate + Glyceraldehyde3-phosphate (rxn00786)
Glucose-6-phosphate isomerase (EC 5.3.1.9)
  D-glucose-6-phosphate <=> D-fructose-6-phosphate (rxn00558)
  D-glucose-6-phosphate <=> beta-D-Glucose 6-phosphate (rxn01977)
  beta-D-Glucose 6-phosphate <=> D-fructose-6-phosphate (rxn02380)
Glucose-6-phosphate isomerase, archaeal II (EC 5.3.1.9)
  D-glucose-6-phosphate <=> D-fructose-6-phosphate (rxn00558)
  beta-D-Glucose 6-phosphate <=> D-fructose-6-phosphate (rxn02380)
Glucosamine--fructose-6-phosphate aminotransferase [isomerizing] (EC 2.6.1.16)
  L-Glutamine + D-fructose-6-phosphate <=> L-Glutamate + D-Glucosamine phosphate (rxn00555)
Glucosamine-6-phosphate deaminase (EC 3.5.99.6)
  H2O + D-Glucosamine phosphate <=> NH3 + D-fructose-6-phosphate (rxn00552)
Glucosamine-6-phosphate deaminase [isomerizing], alternative (EC 3.5.99.6)
  H2O + D-Glucosamine phosphate <=> NH3 + D-fructose-6-phosphate (rxn00552)
6-phospho-3-hexuloisomerase
  D-arabino-6-Phospho-hex-3-ulose <=> D-fructose-6-phosphate (rxn03644)
Glucose-6-phosphate 1-dehydrogenase (EC 1.1.1.49)
  NADP + D-glucose-6-phosphate <=> NADPH + H+ + 6-phospho-D-glucono-1-5-lactone (rxn00604)
  NADP + beta-D-Glucose 6-phosphate <=> NADPH + H+ + 6-phospho-D-glucono-1-5-lactone (rxn01975)
6-phosphogluconolactonase (EC 3.1.1.31)
  H2O + 6-phospho-D-glucono-1-5-lactone => H+ + 6-Phospho-D-gluconate (rxn01476)
6-phosphogluconate dehydrogenase, decarboxylating (EC 1.1.1.44)
  NADP + 6-Phospho-D-gluconate <=> NADPH + CO2 + D-Ribulose5-phosphate (rxn01115)
  NAD + 6-Phospho-D-gluconate <=> NADH + CO2 + D-Ribulose5-phosphate (rxn11040)
D-arabino-3-hexulose 6-phosphate formaldehyde lyase
  Formaldehyde + D-Ribulose5-phosphate <=> D-arabino-6-Phospho-hex-3-ulose (rxn03643)
Phosphogluconate dehydratase (EC 4.2.1.12)
  6-Phospho-D-gluconate => H2O + 2-Keto-3-deoxy-6-phosphogluconate (rxn01477)

Name of this SEED subsystem: Formaldehyde assimilation: Ribulose monophosphate pathway
Class: Carbohydrates > One-carbon Metabolism